Pathway figure: Phosphoarginine regulation of the squid nerve Na+/Ca2+ exchanger: metabolic pathway and exchanger–ligand interactions different from those seen with ATP
Paper: Phosphoarginine regulation of the squid nerve Na+/Ca2+ exchanger: metabolic pathway and exchanger–ligand interactions different from those seen with ATP. Reinaldo DiPolo, et al. J Physiol. 2004 Jan 15;554(Pt 2):387-401. PMC1664779, F13

Caption: The broken lines separate ATP and PA regulations. ATP modifies the Hi, and interactions with the intracellular regulatory loop. PA increases the affinity of the cation transport sites, particularly that for . See Discussion for details.
